trimethylamine N-oxide + menaquinol-8 + H(+) = trimethylamine + menaquinone-8 + H2O
Rhea reaction RHEA:29279

Left side:
- trimethylamine N-oxide: CHEBI:15724; formula C3H9NO, charge 0; SMILES C[N+](C)(C)[O-]
- menaquinol-8: CHEBI:61684; formula C51H74O2, charge 0; SMILES CC(C)=CCC/C(C)=C/CC/C(C)=C/CC/C(C)=C/CC/C(C)=C/CC/C(C)=C/CC/C(C)=C/CC/C(C)=C/Cc1c(C)c(O)c2ccccc2c1O
- H(+) [hydron]: CHEBI:15378; formula H, charge 1; SMILES [H+]
Right side:
- trimethylamine [trimethylammonium]: CHEBI:58389; formula C3H10N, charge 1; SMILES C[NH+](C)C
- menaquinone-8: CHEBI:44027; formula C51H72O2, charge 0; SMILES CC(C)=CCC/C(C)=C/CC/C(C)=C/CC/C(C)=C/CC/C(C)=C/CC/C(C)=C/CC/C(C)=C/CC/C(C)=C/CC1=C(C)C(=O)c2ccccc2C1=O
- H2O [water]: CHEBI:15377; formula H2O, charge 0; SMILES O
Reaction SMILES (left to right): C[N+](C)(C)[O-].CC(C)=CCC/C(C)=C/CC/C(C)=C/CC/C(C)=C/CC/C(C)=C/CC/C(C)=C/CC/C(C)=C/CC/C(C)=C/CC1=C(O)C2=CC=CC=C2C(O)=C1C.[H+]>>C[NH+](C)C.CC(C)=CCC/C(C)=C/CC/C(C)=C/CC/C(C)=C/CC/C(C)=C/CC/C(C)=C/CC/C(C)=C/CC/C(C)=C/C/C1=C(\C)C(=O)C2=CC=CC=C2C1=O.[H]O[H]
Status: approved, chemically balanced.
Cross-references: EcoCyc RXN0-5264; MetaCyc RXN0-5264

Literature: PMID:8125918, PMID:11004177
